Pathway figure: Effect of HDL/apoA-I on autophagy in preadipocyte
Paper: Regulation of adipocyte autophagy — The potential anti-obesity mechanism of high density lipoprotein and ApolipoproteinA-I. Shuai Wang, et al. Lipids Health Dis. 2012;11:131-131. PMC3478219, Figure 2

Caption: Effect of HDL/apoA-I on autophagy in preadipocyte. HDL/apoA-I activated PI3K-Akt signaling pathway through SR-BI dependent mechanism and/or S1P of HDL binding to S1P receptor. Activated Akt positively regulated the activity of mTORC1 with consequent autophagy inhibition. apoA-I, apolipoprotein A-I; HDL, high density lipoprotein; PI3K, phosphatidylinositol 3-kinase; S1P, sphingosine-1-phosphate.
